Curated chemical-gene interactions, Comparative Toxicogenomics Database
Organism: Xenopus tropicalis

The compound results in decreased expression of mRNA:
- AR, CYP19A1, DIO2, SRD5A2, THRB (PMID 26393310)
- DUSP5, GPRC6A, MKNK2 (PMID 26427749)

The compound affects the expression of mRNA:
- MYOM1, OTULINL, SARM1 (PMID 26427749)
- ESR1, STAR (PMID 26393310)

The compound results in increased expression of mRNA:
- BAX (PMID 26427749)

Compound: sodium arsenate (MeSH C009277)
